Dimethylallyl diphosphate biosynthesis in Synechococcus sp. (strain ATCC 27144 / PCC 6301 / SAUG 1402/1) (Anacystis nidulans)

Class: Isoprenoid biosynthesis

Sub-pathway: dimethylallyl diphosphate from (2E)-4-hydroxy-3-methylbutenyl diphosphate
Step 1 of 1: 4-hydroxy-3-methylbut-2-enyl diphosphate reductase, gene ispH (syc1431_d), UniProt Q5N249, EC 1.17.7.4
  isopentenyl diphosphate + 2 oxidized [2Fe-2S]-[ferredoxin] + H2O = (2E)-4-hydroxy-3-methylbut-2-enyl diphosphate + 2 reduced [2Fe-2S]-[ferredoxin] + 2 H(+) [RHEA:24488]
  dimethylallyl diphosphate + 2 oxidized [2Fe-2S]-[ferredoxin] + H2O = (2E)-4-hydroxy-3-methylbut-2-enyl diphosphate + 2 reduced [2Fe-2S]-[ferredoxin] + 2 H(+) [RHEA:24825]
  Cofactors: [4Fe-4S] cluster
  Evidence for the pathway: by sequence model
